Procollagens (cpd27920) in ModelSEED biochemistry

Synonyms: a procollagen

MetaCyc Procollagens

Consumed in:
- Procollagens <=> Peptides + cleaved-procollagen (rxn18144, EC 3.4.24.14)
- H2O + Procollagens <=> C-terminal-propeptides-of-procollagen + Peptides (rxn18145, EC 3.4.24.19)
- H2O + Procollagens <=> cleaved-procollagen + N-terminal-domain-of-procollagen (rxn46048, EC 3.4.24.14)
- H2O + Procollagens <=> C-terminal-propeptides-of-procollagen + Procollagen-no-C-terminus (rxn46581, EC 3.4.24.19)